oxidized 1-O-alkyl-2-acyl-sn-glycero-3-phosphocholine

SwissLipids class SLM:000782270.
Parent class: 1-O-alkyl-2-acyl-sn-glycero-3-phosphocholine
Formula: C9H18NO7PR2
SMILES: P(OC[C@@H](CO*)OC(*)=O)(=O)(OCC[N+](C)(C)C)[O-]
ChEBI: CHEBI:167120
Lipid structures in the class: 1